Dimethylallyl diphosphate biosynthesis in Haemophilus influenzae (strain PittGG)

Class: Isoprenoid biosynthesis

Sub-pathway: dimethylallyl diphosphate from (2E)-4-hydroxy-3-methylbutenyl diphosphate
Step 1 of 1: 4-hydroxy-3-methylbut-2-enyl diphosphate reductase, gene ispH (CGSHiGG_08635), UniProt A5UID9, EC 1.17.7.4
  isopentenyl diphosphate + 2 oxidized [2Fe-2S]-[ferredoxin] + H2O = (2E)-4-hydroxy-3-methylbut-2-enyl diphosphate + 2 reduced [2Fe-2S]-[ferredoxin] + 2 H(+) [RHEA:24488]
  dimethylallyl diphosphate + 2 oxidized [2Fe-2S]-[ferredoxin] + H2O = (2E)-4-hydroxy-3-methylbut-2-enyl diphosphate + 2 reduced [2Fe-2S]-[ferredoxin] + 2 H(+) [RHEA:24825]
  Cofactors: [4Fe-4S] cluster
  Evidence for the pathway: by sequence model
